Pathway: L-isoleucine biosynthesis
Organism: Leifsonia xyli subsp. xyli (strain CTCB07)

Class: Amino-acid biosynthesis

Sub-pathway: L-isoleucine from 2-oxobutanoate
Step 2 of 4: Ketol-acid reductoisomerase (NADP(+)), gene ilvC (Lxx13170), UniProt Q6AEP2, EC 1.1.1.86
  (2R)-2,3-dihydroxy-3-methylbutanoate + NADP(+) = (2S)-2-acetolactate + NADPH + H(+) [RHEA:22068]
  (2R,3R)-2,3-dihydroxy-3-methylpentanoate + NADP(+) = (S)-2-ethyl-2-hydroxy-3-oxobutanoate + NADPH + H(+) [RHEA:13493]
  Cofactors: Mg(2+)
  Evidence for the pathway: by sequence model
Step 3 of 4: Dihydroxy-acid dehydratase, gene ilvD (Lxx13210), UniProt Q6AEN9, EC 4.2.1.9
  (2R)-2,3-dihydroxy-3-methylbutanoate => 3-methyl-2-oxobutanoate + H2O [RHEA:24809]
  (2R,3R)-2,3-dihydroxy-3-methylpentanoate => (S)-3-methyl-2-oxopentanoate + H2O [RHEA:27694]
  Cofactors: [2Fe-2S] cluster, Mg(2+)
  Evidence for the pathway: by sequence model
